Relations of Homo sapiens PPP1R13B-DT in Comparative Toxicogenomics Database, through Pathway Commons

PPP1R13B-DT is affected by 4,4'-sulfonyldiphenol [PMID 31601247]; bisphenol F [PMID 31601247]; fulvestrant [PMID 31601247].